Possible Homo sapiens genes, matched automatically to the figure's text: GPI, GAPDH, CAD, CS

Caption: An overview of central carbon metabolism. Enzymes extensively discussed in this review are named in blue, while discussed multienzyme complexes are boxed in red. Metabolites are either shown by their names or black dots. (A) Glucose is consumed through the central pathway of glycolysis, or generated by gluconeogenesis, which shuttles into energy metabolism and anabolic biosynthetic pathways. The product of glycolysis, pyruvate, is shuttled to the pyruvate dehydrogenase complex. Then, the produced acetyl-CoA is directed to either fatty acid synthetase, or the TCA cycle protein complex. Meanwhile, ribose-5-phosphate and serine are produced from glycolytic intermediates and shunted into de novo purine biosynthesis, which is promoted by the purinosome. (B) L-Glutamine is converted to cytidine triphosphate through de novo pyrimidine biosynthesis. Used acronyms: hexokinase (HK); glucose-6-phosphate isomerase (GPI); phosphofructokinase 1 (PFK1); fructose-1,6-bisphosphatase (FBPase); triose phosphate isomerase (TIM); glyceraldehyde-3-phosphate dehydrogenase (GAPDH); phosphoglycerate kinase (PGK); phosphoglycerate mutase (PGM); phosphoenolpyruvate carboxykinase (PEPCK); pyruvate kinase (PK); pyruvate dehydrogenase (PDH); formylglycinamidine ribonucleotide synthase (FGAMS); inosine monophosphate dehydrogenase (IMPDH); adenylosuccinate synthetase (ADSS); citrate synthase (CS); acetyl-CoA oxidase (ACO); isocitrate dehydrogenase (DH); succinyl-CoA synthetase (SCS); fumarase (FM); malate dehydrogenase (MD); carbamoyl-phosphate synthetase, aspartate transcarbamylase, and dihydroorotase (CAD); cytidine triphosphate synthase (CTPS).
Paper: Spatial Organization of Metabolic Enzyme Complexes in Cells. Danielle L. Schmitt, et al. Biochemistry. ;56(25):3184-3196. PMC5574030, F1
Pathway figure: An overview of central carbon metabolism
